Pathway: glycolysis
Organism: Ehrlichia ruminantium (strain Gardel)

Class: Carbohydrate degradation

Sub-pathway: pyruvate from D-glyceraldehyde 3-phosphate
Step 3 of 5: 2,3-bisphosphoglycerate-independent phosphoglycerate mutase, gene gpmI (ERGA_CDS_05300), UniProt Q5FFL8, EC 5.4.2.12
  (2R)-2-phosphoglycerate = (2R)-3-phosphoglycerate [RHEA:15901]
  Cofactors: Mn(2+)
  Evidence for the pathway: by sequence model
Step 4 of 5: Enolase, gene eno (ERGA_CDS_04960), UniProt Q5FH95, EC 4.2.1.11
  (2R)-2-phosphoglycerate = phosphoenolpyruvate + H2O [RHEA:10164]
  Cofactors: Mg(2+)
  Location: Cytoplasm. Secreted. Cell surface
  Evidence for the pathway: by sequence model
